LPS lipid A biosynthesis in Mycobacterium leprae (strain Br4923)

Class: Bacterial outer membrane biogenesis

Member: Bifunctional protein GlmU, gene glmU (MLBr00249), UniProt B8ZU67, EC 2.7.7.23, 2.3.1.157
  alpha-D-glucosamine 1-phosphate + acetyl-CoA = N-acetyl-alpha-D-glucosamine 1-phosphate + CoA + H(+) [RHEA:13725]
  N-acetyl-alpha-D-glucosamine 1-phosphate + UTP + H(+) = UDP-N-acetyl-alpha-D-glucosamine + diphosphate [RHEA:13509]
  Cofactors: Mg(2+)
  Location: Cytoplasm
  Function: Catalyzes the last two sequential reactions in the de novo biosynthetic pathway for UDP-N-acetylglucosamine (UDP-GlcNAc). The C-terminal domain catalyzes the transfer of acetyl group from acetyl coenzyme A to glucosamine-1-phosphate (GlcN-1-P) to produce N-acetylglucosamine-1-phosphate (GlcNAc-1-P), which is converted into UDP-GlcNAc by the transfer of uridine 5-monophosphate (from uridine 5-triphosphate), a reaction catalyzed by the N-terminal domain.
  Evidence for the pathway: by sequence model
